Possible Homo sapiens genes, matched automatically to the figure's text: ADIPOQ, MAPK10, FFAR4, TLR4, MAPK9, NFKB1, MAPK8

Caption: Dotted line, inhibit; solid line, activate. EPA, eicosapentaenoic acid; DHA, docosahexaenoic acid; GPR120, G protein-coupled receptor 120; JNK, JUN NH2-terminal kinase; TLR-4, toll-like-receptor 4; NF-κB, nuclear factor kappa-β; PPARγ, peroxisome proliferator-activated receptor γ; AA, arachidonic acid; PGE2, prostaglandins E2. Anti-inflammatory mechanisms of EPA and DHA. EPA and DHA inhibit NF-κB and JNK through binding with GPR120. Incorporation of these n-3 PUFA disrupts the translocation of TLR-4 into lipid raft, thus inactivates NF-κB pathway. Besides, EPA and DHA interfere with the TLR-4 signaling pathway via the downregulation of NADPH oxidase production, which results in the inhibition of NF-κB pathway. These fatty acids also activate PPARγ and, result in the upregulation of adiponectin and leptin secretion. In addition, the intake of EPA and DHA leads to antagonism of n-6 fatty acid arachidonic acid (AA).
Paper: Modulation of obesity-induced inflammation by dietary fats: mechanisms and clinical evidence. Kim-Tiu Teng, et al. Nutr J. 2014;13:12-12. PMC3922162, Figure 2
Pathway figure: Dotted line, inhibit; solid line, activate
